Pathway figure: Proposed leptin signaling pathway in adipose Sca-1+/CD45-/CD34+MSC cells
Paper: Leptin differentially regulate STAT3 activation in ob/ob mouse adipose mesenchymal stem cells. Zhou Zhou, et al. Nutr Metab (Lond). 2012;9:109-109. PMC3559810, F9
Candidate Homo sapiens genes, from OCR of the figure and alias matching: STAT1, STAT2, CCL2, MAPK1, STAT5A, STAT6, MAPK3, STAT4, JAK2, STAT5B, TYR, AKT1, STAT3, AKT2, AKT3

Caption: Proposed leptin signaling pathway in adipose Sca-1+/CD45-/CD34+MSC cells. Post leptin-leptin receptor binding and receptor-receptor dimerization, JAK-2 is phosphorylated. Activation of JAK-2 results in phosphorylation of PI3K which lead to phosphorylation of Akt and ERK1/2. Leptin-induced increase in phosphorylated ERK1/2 induces activation of STAT3 by phosphorylating Ser 727 amino acid residue. Under basal condition, alternative STAT3 Tyr 705 gets phosphorylated. Consequently, activated STAT3 translocates to nucleus and induces MCP-1 gene transcription in Sca-1+/CD45-/CD34+ MSC cells.
